Caption: Epigenetically silenced genes of the calcium-signaling pathway were based on the KEGG pathway database. Green proteins were downregulated by hypermethylation in more than two solid cancer types. Light blue proteins were downregulated by hypermethylation in one cancer type. Black proteins were not downregulated by hypermethylation in any cancer type.
Paper: Large-scale DNA methylation expression analysis across 12 solid cancers reveals hypermethylation in the calcium-signaling pathway. Xiao-Xiong Wang, et al. Oncotarget. 2017 Feb 14;8(7):11868-11876. PMC5355310, F3
Pathway figure: Large-scale DNA methylation expression analysis across 12 solid cancers reveals hypermethylation in the calcium-signaling pathway
